Reactions of a pathway with the enzymes measured for them
1. dTDP-4-amino-4,6-dideoxy-D-glucose + 2-Oxoglutarate <-> L-Glutamate + dTDP-4-dehydro-6-deoxy-D-glucose
   dTDP-4-amino-4,6-dideoxy-D-glucose transaminase (EC 2.6.1.33): Escherichia coli vioA (Q9XCW4); Shigella dysenteriae vioA (Q6U1I3)
   cofactors: Pyridoxal phosphate
2. Acetyl-CoA + dTDP-4-amino-4,6-dideoxy-D-glucose <-> Coenzyme A + dTDP-4-acetamido-4,6-dideoxy-D-glucose
   dTDP-4-amino-4,6-dideoxy-D-glucose acyltransferase (EC 2.3.1.209): Escherichia coli vioB (Q9XCW3)
3. NADP+ + dTDP-L-rhamnose <-> H+ + NADPH + dTDP-4-dehydro-beta-L-rhamnose
   dTDP-4-dehydrorhamnose reductase (EC 1.1.1.133): Aneurinibacillus thermoaerophilus rmlD (Q93F84); Salmonella typhimurium rfbD (P26392)
4. dTDP-L-rhamnose <-> dTDP-L-dihydrostreptose
5. ATP + L-Fucose <-> ADP + L-Fucose 1-phosphate
6. H2O + 3-Deoxy-D-manno-octulosonate 8-phosphate <-> Phosphate + 3-Deoxy-D-manno-octulosonate
   3-deoxy-manno-octulosonate-8-phosphatase (EC 3.1.3.45): Escherichia coli kdsC (A0A140N5J7), kdsC (P0ABZ4)
   activators (+): Co2+; Mg2+
   inhibitors (-): Cl-; Ethylenediaminetetraacetic acid
   cofactors: Mg2+
7. Phosphate + 3-Deoxy-D-manno-octulosonate 8-phosphate <-> Phosphoenolpyruvate + H2O + D-Arabinose 5-phosphate
   3-deoxy-8-phosphooctulonate synthase (EC 2.5.1.55): Aquifex pyrophilus kdsA (Q8GLK7); Escherichia coli kdsA (P0A715); Helicobacter pylori kdsA (P56060), kdsA (Q9ZN55)
   3-deoxy-7-phosphoheptulonate synthase (EC 2.5.1.54): Pyrococcus furiosus
   activators (+): Cd2+; Mn2+
   inhibitors (-): 1,10-Phenanthroline; Ethylenediaminetetraacetic acid; Pyridine 2,6-dicarboxylate
   cofactors: Cd2+; Co2+; Cu2+; Zn2+
8. NADP+ + GDP-D-rhamnose <-> H+ + NADPH + GDP-4-dehydro-D-rhamnose
9. NAD+ + GDP-D-rhamnose <-> NADH + H+ + GDP-4-dehydro-D-rhamnose
10. NADP+ + CDP-3,6-dideoxy-D-glucose <-> H+ + NADPH + CDP-4-dehydro-3,6-dideoxy-D-glucose
11. CDP-3,6-dideoxy-D-glucose <-> CDP-3,6-dideoxy-D-mannose
12. 2 S-Adenosyl-L-methionine + dTDP-3-amino-3,4,6-trideoxy-alpha-D-glucose <-> 2 S-Adenosyl-L-homocysteine + dTDP-3-dimethylamino-3,4,6-trideoxy-D-glucose
13. 2 S-Adenosyl-L-methionine + dTDP-3-amino-3,4,6-trideoxy-D-glucose <-> 2 S-Adenosyl-L-homocysteine + dTDP-D-desosamine
14. 2 S-Adenosyl-L-methionine + dTDP-3-amino-3,6-dideoxy-D-glucose <-> 2 H+ + 2 S-Adenosyl-L-homocysteine + dTDP-D-mycaminose
15. S-Adenosyl-L-methionine + dTDP-3-amino-2,3,6-trideoxy-D-threo-hexopyranos-4-ulose <-> S-Adenosyl-L-homocysteine + dTDP-3-amino-2,3,6-trideoxy-C-methyl-D-erythro-hexopyranos-4-ulose
16. Sedoheptulose 7-phosphate <-> D-Glycero-D-manno-heptose 7-phosphate
17. UTP + N-Acetyl-alpha-D-glucosamine 1-phosphate <-> Diphosphate + UDP-N-acetyl-D-glucosamine
   UDP-N-acetylglucosamine diphosphorylase (EC 2.7.7.23): Escherichia coli glmU (P0ACC7)
18. L-Glutamine + D-Fructose 6-phosphate <-> L-Glutamate + D-Glucosamine 6-phosphate
   glutamine---fructose-6-phosphate transaminase (isomerizing) (EC 2.6.1.16): Bos taurus GFPT2 (Q08DQ2); Escherichia coli glmS (P17169); Rattus norvegicus Gfpt1 (P82808), Gfpt2 (Q4KMC4)
   inhibitors (-): UDP-N-acetyl-D-glucosamine; UDPglucose
19. ATP + Glucose <-> ADP + Glucose 6-phosphate
   hexokinase (EC 2.7.1.1): Ascaris suum Q6SYC5; Aspergillus niger hxk (O93964); Bos taurus HK1 (P27595); Canis familiaris; Entamoeba histolytica HXK1 (Q27647); Homo sapiens HK1 (P19367); Leishmania mexicana HK (Q4VT68); Mus musculus Hk2 (O08528), Hk1 (P17710); Oncorhynchus mykiss; Oryctolagus cuniculus; Plasmodium falciparum HK (Q02155); Rattus norvegicus Gck (P17712), Hk2 (P27881); Saccharomyces cerevisiae HXK1 (P04806), HXK2 (P04807); Schistosoma mansoni Q26609; Toxoplasma gondii HXK (Q969A8); Triticum aestivum Q52QT9; Ustilago maydis
   glucokinase (EC 2.7.1.2): Bufo marinus; Escherichia coli glk (P0A6V8); Geobacillus stearothermophilus; Rattus norvegicus Gck (P17712), Gckr (Q07071); Saccharomyces cerevisiae GLK1 (P17709); Streptococcus mutans; Sus scrofa
   glucokinase (EC 2.7.1.1 2.7.1.2): Rattus norvegicus
   N-acetylglucosamine kinase (EC 2.7.1.59): Escherichia coli nagK (P75959)
   activators (+): Phosphate
   inhibitors (-): 1,5-Anhydro-D-glucitol 6-phosphate; 1,5-Anhydroglucitol 6-phosphate; 2-Phospho-D-glycerate; AMP; Citrate; Cu2+; D-Erythrose 4-phosphate; D-Glyceraldehyde 3-phosphate; D-Mannose; D-Ribose 5-phosphate; D-Ribulose 5-phosphate; D-Xylose; D-Xylulose 5-phosphate; Diphosphate; Fructose; Fructose 6-phosphate; Glucose 1,6-diphosphate; Glycerate 3-phosphate; Glycerone phosphate; Hycanthone; Mannose 6-phosphate; N-((N-Glycylglycyl)glycyl)-2-amino-2-deoxy-D-glucose; N-(6-Aminohexanoyl)-2-amino-2-deoxy-D-glucose; N-(Glycylglycyl)-2-amino-2-deoxy-D-glucose; N-Acetylglucosamine; S-Nitrosoglutathione; alpha-D-Mannoheptulopyranose
   cofactors: Mg2+
20. CTP + D-Glucose 1-phosphate <-> Diphosphate + CDPglucose
   glucose-1-phosphate cytidylyltransferase (EC 2.7.7.33): Salmonella typhi rfbF (Q8Z5I4)
21. CTP + N-Acetylneuraminate <-> Diphosphate + CMP-N-acetylneuraminate
   N-acylneuraminate cytidylyltransferase (EC 2.7.7.43): Mus musculus Cmas (Q99KK2); Oncorhynchus mykiss cmas (Q90WG6); Rattus norvegicus
   cofactors: Mg2+
22. CTP + 3-Deoxy-D-manno-octulosonate <-> Diphosphate + CMP-3-deoxy-D-manno-octulosonate
   3-deoxy-manno-octulosonate cytidylyltransferase (EC 2.7.7.38): Escherichia coli kdsB (P04951)
   inhibitors (-): Ethylenediaminetetraacetic acid
23. CTP + alpha-D-Glucose 1-phosphate <-> Diphosphate + CDPglucose
24. NAD+ + GDP-6-deoxy-D-talose <-> NADH + H+ + GDP-4-dehydro-D-rhamnose
25. NADP+ + GDP-6-deoxy-D-talose <-> H+ + NADPH + GDP-4-dehydro-D-rhamnose
26. Acetyl-CoA + D-Glucosamine 6-phosphate <-> Coenzyme A + N-Acetyl-D-glucosamine 6-phosphate
   glucosamine-phosphate N-acetyltransferase (EC 2.3.1.4): Aspergillus fumigatus AFUA_6G02460 (Q4WCU5); Homo sapiens GNPNAT1 (Q96EK6); Mus musculus Gnpnat1 (Q9JK38); Neurospora crassa NCU01902 (Q7SHA4); Oryza sativa GNA1 (Q5U9F2); Saccharomyces cerevisiae GNA1 (P43577); Sus scrofa
27. ATP + D-Mannose <-> ADP + D-Mannose 6-phosphate
   hexokinase (EC 2.7.1.1): Asterias amurensis; Bacteroides fragilis Q64YW5; Candida albicans HXK1 (Q59RW5); Drosophila melanogaster; Entamoeba histolytica HXK1 (Q27647); Gallus gallus; Homo sapiens HK1 (P19367), GCK (P35557); Nicotiana tabacum HXK2 (Q6Q8A5); Oryctolagus cuniculus; Saccharomyces cerevisiae HXK2 (P04807); Schizosaccharomyces pombe hxk2 (P50521), hxk1 (Q09756); Solanum chacoense; Solanum tuberosum HXK1 (O64390); Sulfolobus tokodaii ST2354 (Q96Y14); Sus scrofa; Thermoproteus tenax hxk (Q7ZAH1); Trypanosoma brucei Tb10.70.5800 (Q38C41), HK (Q95PL2); Trypanosoma cruzi
   fructokinase (EC 2.7.1.4): Lactococcus lactis subsp. lactis scrK (Q9CFI9)
   glucokinase (EC 2.7.1.2): Aeropyrum pernix glk (Q9YA47); Homo sapiens GCK (P35557); Lysinibacillus sphaericus glck (A0SZU9); Pisum sativum; Rattus norvegicus Gck (P17712); Saccharomyces cerevisiae GLK1 (P17709)
   allose kinase (EC 2.7.1.55): Escherichia coli alsK (P32718)
   N-acylmannosamine kinase (EC 2.7.1.60): Escherichia coli nanK (P45425)
   inhibitors (-): Glucose 6-phosphate
   cofactors: Magnesium chloride; Mg2+
28. Phosphate + N-Acetylneuraminate 9-phosphate <-> Phosphoenolpyruvate + H2O + N-Acetyl-D-mannosamine 6-phosphate
   N-acylneuraminate-9-phosphate synthase (EC 2.5.1.57): Rattus norvegicus
   cofactors: Mg2+
29. H2O + N-Acetylneuraminate 9-phosphate <-> Phosphate + N-Acetylneuraminate
   N-acylneuraminate-9-phosphatase (EC 3.1.3.29): Homo sapiens NANP (Q8TBE9); Rattus norvegicus Nanp (Q5M969)
   inhibitors (-): Ca2+; Vanadate
30. alpha-D-Glucose + (Phosphate)n <-> alpha-D-Glucose 6-phosphate + (Phosphate)n
31. ATP + alpha-D-Glucose <-> alpha-D-Glucose 6-phosphate + ADP
   hexokinase (EC 2.7.1.1): Rattus norvegicus Hk1 (P05708), Hk2 (P27881), Hk3 (P27926); Saccharomyces cerevisiae
   glucokinase (EC 2.7.1.2): Rattus norvegicus; Saccharomyces cerevisiae
32. UDP-L-arabinose <-> UDPxylose
33. UDP-L-arabinose <-> UDP-D-xylose
   UDP-arabinose 4-epimerase (EC 5.1.3.5): Acer pseudoplatanus
34. ATP + D-Galactose <-> ADP + alpha-D-Galactose 1-phosphate
   galactokinase (EC 2.7.1.6): Escherichia coli galK (P0A6T3); Homo sapiens GALK1 (P51570); Rattus norvegicus; Vicia faba
35. dTDP-4-oxo-2,6-dideoxy-D-allose <-> dTDP-4-oxo-2,6-dideoxy-L-mannose
36. NADP+ + UDP-N-acetylmuramate <-> H+ + NADPH + UDP-N-acetyl-3-(1-carboxyvinyl)-D-glucosamine
   UDP-N-acetylmuramate dehydrogenase (EC 1.3.1.98): Escherichia coli murB (P08373)
   activators (+): Cs+; K+; NH4+; Na+; Rb+
   inhibitors (-): 3'-NADP+; 3-Acetylpyridine adenine dinucleotide phosphate; ADP; ADPribose; NHXDP+; Nicotinamide 1,N6-ethenoadenine dinucleotide phosphate; UDP; Uridine diphospho-N-acetylmuramic acid; thio-NADP+
37. O2 + myo-Inositol <-> H2O + D-Glucuronate
   inositol oxygenase (EC 1.13.99.1): Homo sapiens MIOX (Q9UGB7); Mus musculus Miox (Q9QXN5); Rattus norvegicus Miox (Q9QXN4); Sus scrofa MIOX (Q8WN98)
38. ATP + L-Arabinose <-> ADP + beta-L-Arabinose 1-phosphate
39. ATP + D-Glucosamine <-> ADP + D-Glucosamine 6-phosphate
   hexokinase (EC 2.7.1.1): Asterias amurensis; Homo sapiens HK1 (P19367); Oryctolagus cuniculus; Saccharomyces cerevisiae HXK2 (P04807); Sulfolobus tokodaii ST2354 (Q96Y14); Trypanosoma brucei; Trypanosoma cruzi
   glucokinase (EC 2.7.1.2): Aeropyrum pernix glk (Q9YA47); Homo sapiens GCK (P35557)
   glucosamine kinase (EC 2.7.1.8): Vibrio cholerae
   cofactors: Mg2+
40. dTDP-4-amino-4,6-dideoxy-D-galactose + 2-Oxoglutarate <-> L-Glutamate + dTDP-4-dehydro-6-deoxy-D-galactose
41. D-Glucose 1-phosphate + dTTP <-> Diphosphate + dTDPglucose
   UTP---glucose-1-phosphate uridylyltransferase (EC 2.7.7.9): Escherichia coli
42. alpha-D-Glucose 1-phosphate + dTTP <-> Diphosphate + dTDP-D-glucose
   glucose-1-phosphate thymidylyltransferase (EC 2.7.7.24): Aneurinibacillus thermoaerophilus rmlA (Q9AGY4); Salmonella typhimurium rmlA (P26393)
   cofactors: Mg2+
43. 2 H+ + O2 + 2 Ferrocytochrome b5 + CMP-N-acetylneuraminate <-> H2O + 2 Ferricytochrome b5 + CMP-N-glycoloylneuraminate
   CMP-N-acetylneuraminate monooxygenase (EC 1.14.18.2): Asterias rubens cnh (Q95V11); Mus musculus Cmah (Q61419)
   activators (+): Fe2+; NaCl
44. D-Glucosamine 1-phosphate <-> D-Glucosamine 6-phosphate
   phosphoglucosamine mutase (EC 5.4.2.10): Escherichia coli glmM (P31120)
   cofactors: Glucosamine 1,6-diphosphate
45. ATP + D-Galacturonate <-> ADP + D-Galacturonate 1-phosphate
46. UDP-2-acetamido-4-amino-2,4,6-trideoxyglucose + 2-Oxoglutarate <-> L-Glutamate + UDP-2-acetamido-4-dehydro-2,6-dideoxyglucose
47. NADP+ + dTDP-D-fucose <-> H+ + NADPH + 4,6-Dideoxy-4-oxo-dTDP-D-glucose
48. ATP + D-Glucose <-> ADP + Glucose 6-phosphate
   hexokinase (EC 2.7.1.1): Bos taurus; Brugia malayi Bm4678 (Q56VN6); Homo sapiens HK1 (P19367); Rattus norvegicus; Saccharomyces cerevisiae; Schistosoma mansoni Q26609; Schizosaccharomyces pombe hxk1 (Q09756); Trypanosoma cruzi HK (Q8ST54)
   glucokinase (EC 2.7.1.2): Homo sapiens GCK (P35557)
   activators (+): Mg2+
   inhibitors (-): 1,5-Anhydroglucitol 6-phosphate; 6-Aminoglucose; AMP; Diphosphate
49. ATP + D-Glucose <-> ADP + D-Glucose 6-phosphate
   hexokinase (EC 2.7.1.1): Asterias amurensis; Bacteroides fragilis Q64YW5; Bos taurus HK1 (P27595); Botrytis cinerea hxk (A1Z0M7); Candida albicans HXK1 (Q59RW5); Drosophila melanogaster; Entamoeba histolytica HXK1 (Q27647), HXK2 (Q27648); Gallus gallus; Homo sapiens HK1 (P19367), GCK (P35557), HK2 (P52789), HK3 (P52790); Kluyveromyces lactis RAG5 (P33284); Mus musculus; Nicotiana tabacum HXK2 (Q6Q8A5); Oncorhynchus mykiss HK1 (Q5G1T8); Oryctolagus cuniculus; Pisum sativum; Plasmodium falciparum HK (Q02155); Rana catesbeiana; Rattus norvegicus Hk1 (P05708), Hk2 (P27881), Hk3 (P27926); Saccharomyces cerevisiae HXK1 (P04806), HXK2 (P04807); Salmo salar; Schizosaccharomyces pombe hxk2 (P50521); Solanum chacoense; Solanum tuberosum HXK1 (O64390); Sulfolobus tokodaii ST2354 (Q96Y14); Sus scrofa; Thermoproteus tenax hxk (Q7ZAH1); Trypanosoma brucei Tb10.70.5800 (Q38C41), HK (Q95PL2); Trypanosoma cruzi Tc00.1047053508951.20 (Q4D3P5), Tc00.1047053510121.20 (Q4DQ27), HK (Q8ST54)
   glucokinase (EC 2.7.1.2): Acer pseudoplatanus; Aeropyrum pernix glk (Q9YA47); Botrytis cinerea glk (A1Z0M6); Escherichia coli glk (P0A6V8); Homo sapiens GCK (P35557); Lactococcus lactis subsp. lactis glk (Q9CE25); Lysinibacillus sphaericus glck (A0SZU9); Mus musculus; Mycobacterium tuberculosis ppgK (A5U654); Oncorhynchus mykiss GK (O93314); Pisum sativum; Rattus norvegicus Gck (P17712); Saccharomyces cerevisiae GLK1 (P17709); Saccharum officinarum; Salmo salar; Streptococcus pyogenes
   N-acetylglucosamine kinase (EC 2.7.1.59): Escherichia coli nagK (P75959)
   N-acylmannosamine kinase (EC 2.7.1.60): Escherichia coli nanK (P45425)
   fructokinase (EC 2.7.1.4): Escherichia coli mak (P23917)
   allose kinase (EC 2.7.1.55): Escherichia coli alsK (P32718)
   activators (+): 5-({3-isopropoxy-5-[2-(3-thienyl)ethoxy]benzoyl}amino)-1,3,4-thiadiazole-2-carboxylic acid; 6-[(3isobutoxy-5-isopropoxybenzoyl)amino]nicotinic acid; Sorbitol
   inhibitors (-): (3-Bromo-phenyl)-aminomethylene-1,1-bisphosphonate; (9-Ethyl-9H-3-carbazolyl)-aminomethylene-1,1-biphosphonate; 1,5-Anhydro-D-glucitol 6-phosphate; 1,5-Anhydroglucitol 6-phosphate; 2,3-Bisphosphoglycerate; 2-(Pyridin-4-yl)-1-hydroxyethane-1,1-bisphosphonate; 2-Deoxy-D-glucose; 2-Phospho-D-glycerate; ADP; AMP; ATP4-; D-Fructose; D-Fructose 6-phosphate; D-Galactose; D-Glucosamine; D-Glucose 1,6-bisphosphate; D-Lyxose; D-Mannose; D-Xylose; Diphosphate; Fructose 1,6-bisphosphate; Fructose 6-phosphate; Geigerinin; Glycerate 3-phosphate; Glycerone phosphate; Mg2+; N-Acetyl-D-glucosamine; N-Acetylglucosamine; Phosphate; Phosphoenolpyruvate; Reduced glutathione; Stearate; Trehalose 6-phosphate; alpha,beta-Methylene ADP; alpha-D-Mannoheptulopyranose
   cofactors: Magnesium chloride; Mg2+
50. L-Glutamate + dTDP-3-oxo-4,6-dideoxy-D-glucose <-> dTDP-3-amino-3,4,6-trideoxy-D-glucose + 2-Oxoglutarate
51. ATP + beta-D-Fructose <-> beta-D-Fructose 6-phosphate + ADP
52. ATP + N-Acetyl-D-glucosamine <-> ADP + N-Acetyl-D-glucosamine 6-phosphate
   glucokinase (EC 2.7.1.2): Aeropyrum pernix glk (Q9YA47)
   N-acetylglucosamine kinase (EC 2.7.1.59): Candida albicans HXK1 (Q59RW5); Escherichia coli nagK (P75959); Homo sapiens NAGK (Q9UJ70); Mus musculus Nagk (Q9QZ08); Rattus norvegicus Nagk (P81799); Shewanella sp. agaK (A0KYQ6); Streptococcus pyogenes
   hexokinase (EC 2.7.1.1): Bacteroides fragilis Q64YW5; Oryctolagus cuniculus; Sulfolobus tokodaii ST2354 (Q96Y14)
53. L-Glutamate + 3,6-Dideoxy-3-oxo-dTDP-D-glucose <-> 2-Oxoglutarate + dTDP-3-amino-3,6-dideoxy-D-glucose
54. dTDP-4-dehydro-6-deoxy-D-glucose <-> dTDP-4-dehydro-beta-L-rhamnose
   dTDP-4-dehydrorhamnose 3,5-epimerase (EC 5.1.3.13): Amycolatopsis orientalis; Aneurinibacillus thermoaerophilus rmlC (Q93F86); Salmonella typhimurium rfbC (P26394); Streptococcus entericus; Streptococcus suis rmlC (Q8GIQ0)
55. dTDP-4-dehydro-6-deoxy-D-glucose <-> dTDP-3-oxo-6-deoxy-D-glucose
56. GTP + L-Fucose 1-phosphate <-> Diphosphate + GDP-L-fucose
   fucose-1-phosphate guanylyltransferase (EC 2.7.7.30): Sus scrofa FPGT (B9TRW8)
57. Phosphoenolpyruvate + UDP-N-acetyl-D-glucosamine <-> Phosphate + UDP-N-acetyl-3-(1-carboxyvinyl)-D-glucosamine
   UDP-N-acetylglucosamine 1-carboxyvinyltransferase (EC 2.5.1.7): Acinetobacter baumannii A0A0R0VXX6; Enterobacter cloacae murA (P33038); Escherichia coli murA (P0A749); Haemophilus influenzae murA (P45025); Mycobacterium tuberculosis murA (P9WJM1); Pseudomonas aeruginosa murA (Q9HVW7); Staphylococcus aureus murA2 (P65456), murA1 (Q931H5); Streptococcus pneumoniae murA1 (Q8DNE8), murA2 (Q8DPV4)
   inhibitors (-): 1-Methyl-7,8,9,10-tetrahydro-6H-purino[8,7-b][1,3]thiazocine-2,4-dione; 2-(4-Benzylpiperazin-1-yl)-6,7-dimethoxy-3,4-dihydro-2H-naphthalen-1-one; 2-(4-Methylpiperazin-1-yl)-3,4-dihydro-2H-naphthalen-1-one; 2-Bromo-3-((4-methoxybenzyl)(methyl)amino)-4,4-dimethylcyclobut-2-en-1-one; 2-[4-(2-Hydroxyethyl)piperazin-1-yl]-3,4-dihydro-2H-naphthalen-1-one; 2-[4-(2-Hydroxyethyl)piperazin-1-yl]-6,7-dimethoxy-3,4-dihydro-2H-naphthalen-1-one; 3-Chloro-5,7-dimethyl-1H-pyrazolo[1,5-a]pyrimidin-2-one; 4-(Dimethylamino)-1,1-diphenyl-1-prop-2-enoxybutan-2-one; 5-(Dimethylamino)-2-hydroxy-N'-[(E)-(4-nitrophenyl)methylene]benzohydrazide; 5-(Dimethylamino)-2-hydroxy-N'-[(E)-2-thienylmethylene]benzohydrazide; 5-Chloro-4-(3,4-dichlorophenyl)dithiol-3-one; 5-Chloro-4-phenyldithiol-3-one; 5-Dimethylamino-4-phenyldithiol-3-one; Bromoacetate; Cnicin; Cynaropicrin; Ebselen; Eupatoriopicrin; N-(2-bromo-4,4-dimethyl-3-oxocyclobut-1-en-1-yl)-N-methylacetamide; N-(2-bromo-4,4-dimethyl-3-oxocyclobut-1-en-1-yl)-N-methylbenzamide; N-Methyl-N-{2-[(1-naphthylsulfonyl)amino]-5-[(1-naphthylsulfonyl)oxy]benzoyl}-L-glutamic acid; PEP 1354; Parthenolide; Phosphonomycin; Terreic acid; Tetramethylthioperoxydicarbonic diamide; Thimerosal
58. D-Arabinose 5-phosphate <-> D-Ribulose 5-phosphate
   arabinose-5-phosphate isomerase (EC 5.3.1.13): Francisella tularensis kdsD (Q5NGP7)
   inhibitors (-): (2R,3R)-1-(Hydroxyamino)-1-oxo-4-(phosphonooxy)-2,3-butanediyl diacetate; (2R,3R)-2,3-Dihydroxy-4-(phosphonooxy)butanamide; (2R,3R)-N,2,3-Trihydroxy-4-(phosphonooxy)butanamide; (4R,5R)-N-Hydroxy-2,2-dimethyl-5-[(phosphonooxy)methyl]-1,3-dioxolane-4-carboxamide
59. NAD+ + H2O + CDP-4-dehydro-3,6-dideoxy-D-glucose <-> NADH + H+ + CDP-4-dehydro-6-deoxy-D-glucose
60. H2O + NADP+ + CDP-4-dehydro-3,6-dideoxy-D-glucose <-> H+ + NADPH + CDP-4-dehydro-6-deoxy-D-glucose
61. dTDP-3-amino-2,3,6-trideoxy-C-methyl-D-erythro-hexopyranos-4-ulose <-> dTDP-L-4-oxovancosamine
62. ATP + D-Glycero-D-manno-heptose 7-phosphate <-> ADP + D-Glycero-D-manno-heptose 1,7-bisphosphate
   D-glycero-beta-D-manno-heptose-7-phosphate kinase (EC 2.7.1.167): Burkholderia pseudomallei wcbL (H7C745)
   inhibitors (-): 3-Cyanochromone; 6-Bromo-3-cyanochromone
63. UDP-N-acetyl-D-glucosamine <-> UDP-N-acetyl-D-galactosamine
   UDP-glucose 4-epimerase (EC 5.1.3.2): Hordeum vulgare UGE1 (Q58IJ6)
64. 2 NAD+ + H2O + UDP-N-acetyl-D-glucosamine <-> 2 NADH + 2 H+ + UDP-N-acetyl-2-amino-2-deoxy-D-glucuronate
   UDP-N-acetylglucosamine 6-dehydrogenase (EC 1.1.1.136): Pseudomonas aeruginosa wbpA (P72132)
65. H2O + UDP-N-acetyl-D-glucosamine <-> UDP + N-Acetyl-D-mannosamine
   UDP-N-acetylglucosamine 2-epimerase (EC 5.1.3.14): Escherichia coli wecB (P27828), wecB (Q8XAR8); Rattus norvegicus Gne (O35826)
   inhibitors (-): CMP-N-acetylneuraminate
66. UDP-N-acetyl-D-glucosamine <-> UDP-N-acetyl-D-mannosamine
   UDP-N-acetylglucosamine 2-epimerase (EC 5.1.3.14): Escherichia coli wecB (P27828), wecB (Q8XAR8); Methanococcus maripaludis wecB (Q6LZC4); Neisseria meningitidis; Rattus norvegicus Gne (O35826)
   inhibitors (-): UDP
67. CDPglucose <-> H2O + CDP-4-dehydro-6-deoxy-D-glucose
68. D-Mannose 6-phosphate <-> beta-D-Fructose 6-phosphate
69. D-Mannose 6-phosphate <-> D-Mannose 1-phosphate
   phosphoglucomutase (EC 5.4.2.2): Zea mays
   phosphomannomutase (EC 5.4.2.8): Oryctolagus cuniculus; Pseudomonas aeruginosa; Zea mays
   activators (+): Glucose 1,6-bisphosphate; Mg2+
70. Phosphate + N-Acetylneuraminate <-> Phosphoenolpyruvate + H2O + N-Acetyl-D-mannosamine
   N-acetylneuraminate synthase (EC 2.5.1.56): Campylobacter jejuni neuB1 (Q7BC51)
71. alpha-D-Glucose 6-phosphate <-> beta-D-Fructose 6-phosphate
   glucose-6-phosphate isomerase (EC 5.3.1.9): Rattus norvegicus; Saccharomyces cerevisiae
72. UDP-D-glucose + alpha-D-Galactose 1-phosphate <-> UDP-D-galactose + alpha-D-Glucose 1-phosphate
   UDP-glucose---hexose-1-phosphate uridylyltransferase (EC 2.7.7.12): Escherichia coli galE (P09147), galT (P09148); Homo sapiens GALT (P07902); Rattus norvegicus Galt (P43424)
   inhibitors (-): ADP alpha-D-glucoside; ATP; CDPglucose; GDPmannose; UDP; UDPglucuronate; UDPmannose; UMP; UTP; dTDPglucose
73. alpha-D-Galactose 1-phosphate + UDPglucose <-> D-Glucose 1-phosphate + UDPgalactose
   UDP-glucose---hexose-1-phosphate uridylyltransferase (EC 2.7.7.12): Escherichia coli galT (P09148); Homo sapiens GALT (P07902)
   cofactors: Fe2+; Zn2+
74. ATP + D-Glucuronate <-> ADP + D-Glucuronate 1-phosphate
   glucuronokinase (EC 2.7.1.43): Arabidopsis thaliana GLCAK1 (Q93ZC9)
   cofactors: Mg2+
75. ATP + D-Glucuronate <-> ADP + 1-Phospho-alpha-D-glucuronate
76. dTDPglucose <-> H2O + dTDP-4-dehydro-6-deoxy-D-glucose
   dTDP-glucose 4,6-dehydratase (EC 4.2.1.46): Saccharopolyspora erythraea; Salmonella typhimurium rfbB (P26391)
   cofactors: NAD+
77. dTDPglucose <-> H2O + 4,6-Dideoxy-4-oxo-dTDP-D-glucose
78. dTDP-D-glucose <-> H2O + 4,6-Dideoxy-4-oxo-dTDP-D-glucose
79. dTDP-D-glucose <-> H2O + dTDP-4-dehydro-6-deoxy-D-glucose
   dTDP-glucose 4,6-dehydratase (EC 4.2.1.46): Aneurinibacillus thermoaerophilus rmlB (Q93F85); Escherichia coli rfbB (P55293)
80. 4,6-Dideoxy-4-oxo-dTDP-D-glucose <-> dTDP-4-oxo-6-deoxy-D-allose
81. 4,6-Dideoxy-4-oxo-dTDP-D-glucose <-> dTDP-4-dehydro-beta-L-rhamnose
82. 4,6-Dideoxy-4-oxo-dTDP-D-glucose <-> 3,6-Dideoxy-3-oxo-dTDP-D-glucose
83. NADP+ + GDP-L-fucose <-> H+ + NADPH + GDP-4-dehydro-D-rhamnose
   GDP-L-fucose synthase (EC 1.1.1.271): Escherichia coli
84. dTDP-L-4-oxovancosamine <-> dTDP-L-vancosamine
85. H2O + D-Glycero-D-manno-heptose 1,7-bisphosphate <-> Phosphate + D-Glycero-D-manno-heptose 1-phosphate
86. 2 NAD+ + H2O + UDP-N-acetyl-D-galactosamine <-> 2 NADH + 2 H+ + UDP-N-acetyl-D-galactosaminuronic acid
87. ATP + N-Acetyl-D-mannosamine <-> ADP + N-Acetyl-D-mannosamine 6-phosphate
   glucokinase (EC 2.7.1.2): Aeropyrum pernix glk (Q9YA47)
   N-acylmannosamine kinase (EC 2.7.1.60): Escherichia coli nanK (P45425); Mus musculus Nagk (Q9QZ08); Rattus norvegicus Gne (O35826)
   N-acetylglucosamine kinase (EC 2.7.1.59): Rattus norvegicus Nagk (P81799)
   inhibitors (-): N-Acetyl-D-glucosamine
88. 2 NAD+ + H2O + UDP-N-acetyl-D-mannosamine <-> 2 NADH + 2 H+ + UDP-N-acetyl-D-mannosaminouronate
   UDP-N-acetyl-D-mannosamine dehydrogenase (EC 1.1.1.336): Escherichia coli wecC (P27829); Methanococcus maripaludis wecC (Q6LZC3)
   activators (+): K+; N-Acetylglucosamine 1-phosphate
89. GTP + D-Mannose 1-phosphate <-> Diphosphate + GDPmannose
   mannose-1-phosphate guanylyltransferase (EC 2.7.7.13): Pseudomonas aeruginosa algA (P07874); Sus scrofa GMPPB (P0C5I2)
   inhibitors (-): D-Glucose 1-phosphate; GDP; GDPglucose; GMP
90. GTP + D-Mannose 1-phosphate <-> Diphosphate + GDP-D-mannose
   mannose-1-phosphate guanylyltransferase (EC 2.7.7.13): Bos taurus GMPPB (Q2YDJ9); Pseudomonas aeruginosa algA (P07874); Sus scrofa GMPPB (P0C5I2)
   cofactors: Mg2+
91. UDP-D-galactose <-> UDP-D-galacto-1,4-furanose
92. 2 NAD+ + H2O + UDP-D-galactose <-> 2 NADH + 2 H+ + UDP-D-galacturonate
93. alpha-D-Glucose 1-phosphate <-> alpha-D-Glucose 6-phosphate
   phosphoglucomutase (EC 5.4.2.2): Bacillus cereus; Bacillus subtilis pgcA (P18159); Drosophila melanogaster Pgm1 (Q9VUY9); Homo sapiens PGM3 (O95394), PGM1 (P36871), PGM2 (Q96G03); Lactococcus lactis subsp. cremoris; Micrococcus luteus; Pseudomonas aeruginosa algC (P26276); Saccharomyces cerevisiae PRM15 (Q03262); Solanum tuberosum
   phosphomannomutase (EC 5.4.2.8): Homo sapiens PMM1 (Q92871)
   activators (+): Ethylenediaminetetraacetic acid; alpha-D-Glucose 1,6-bisphosphate
   inhibitors (-): 2,3-Bisphospho-D-glycerate; 2,3-Bisphosphoglycerate; D-Fructose 1,6-bisphosphate; GTP; Hg2+; UTP; alpha-D-Ribose 1-phosphate
   cofactors: D-Glucose 1,6-bisphosphate; Mg2+; alpha-D-Glucose 1,6-bisphosphate
94. UTP + alpha-D-Glucose 1-phosphate <-> Diphosphate + UDP-D-glucose
   UTP---glucose-1-phosphate uridylyltransferase (EC 2.7.7.9): Arabidopsis thaliana UGP3 (F4IY62); Homo sapiens UGP2 (Q16851); Solanum tuberosum P19595
   UDP-N-acetylglucosamine diphosphorylase (EC 2.7.7.23): Arabidopsis thaliana
   inhibitors (-): UDP
   cofactors: Mg2+
95. GTP + alpha-D-Glucose 1-phosphate <-> Diphosphate + GDPglucose
96. ATP + alpha-D-Glucose 1-phosphate <-> Diphosphate + ADP alpha-D-glucoside
   glucose-1-phosphate adenylyltransferase (EC 2.7.7.27): Hordeum vulgare P30524, P55238, P55239; Solanum lycopersicum agpL3 (P93230), AgpL1 (Q15I65), Q42882; Solanum tuberosum P23509, SH2 (P55241); Triticum aestivum AGP-L (P12299), AGP-S (P30523); Zea mays P23509, SH2 (P55241), LOC541902 (Q947C0)
   activators (+): Fructose 6-phosphate; Glucose 6-phosphate; Glyceraldehyde 3-phosphate; Glycerate 3-phosphate
   inhibitors (-): ADP; CrATP; Glycerate 3-phosphate; Phosphate
   cofactors: Mg2+
97. ATP + D-Glucose 1-phosphate <-> Diphosphate + ADP alpha-D-glucoside
   glucose-1-phosphate adenylyltransferase (EC 2.7.7.27): Arabidopsis thaliana APS1 (P55228), ADG2 (P55229), APL2 (P55230), APL3 (P55231), At2g21590 (Q9SIK1); Solanum tuberosum
   activators (+): 1,4-Dithiothreitol; 2-Phospho-D-glycerate; D-Ribose 5-phosphate; Glycerate 3-phosphate; Phosphoenolpyruvate; alpha-Glycerol phosphate
   inhibitors (-): Phosphate
98. UTP + D-Glucose 1-phosphate <-> Diphosphate + UDPglucose
   UTP---glucose-1-phosphate uridylyltransferase (EC 2.7.7.9): Acer pseudoplatanus; Arabidopsis thaliana UGP2 (F4KGY8), UGP2 (Q9M9P3); Bos taurus UGP2 (Q07130); Cucumis melo Q19TV8; Escherichia coli; Felis silvestris catus; Homo sapiens UGP2 (Q16851); Hordeum vulgare Q43772; Oryctolagus cuniculus; Saccharomyces cerevisiae; Solanum tuberosum P19595; Sorghum bicolor
   UDP-N-acetylglucosamine diphosphorylase (EC 2.7.7.23): Escherichia coli glmU (P0ACC7); Sus scrofa
   glucose-1-phosphate cytidylyltransferase (EC 2.7.7.33): Salmonella typhi rfbF (Q8Z5I4)
   UTP-monosaccharide-1-phosphate uridylyltransferase (EC 2.7.7.64): Cucumis melo USP (Q0GZS3); Pisum sativum USP (Q5W915)
   activators (+): Glycerate 3-phosphate
   inhibitors (-): D-Galactose 1-phosphate; Phosphate; UDP; UDPgalactose
   cofactors: Mg2+
99. GTP + D-Glucose 1-phosphate <-> Diphosphate + GDPglucose
   mannose-1-phosphate guanylyltransferase (EC 2.7.7.13): Sus scrofa GMPPB (P0C5I2)
100. D-Glucose 1-phosphate <-> alpha-D-Glucose 6-phosphate
   phosphoglucomutase (EC 5.4.2.2): Rattus norvegicus Pgm1 (P38652); Saccharomyces cerevisiae
101. 2 NAD+ + H2O + UDPgalactose <-> 2 NADH + 2 H+ + UDP-D-galacturonate
102. UDPgalactose <-> UDP-D-galacto-1,4-furanose
103. UTP + D-Glucuronate 1-phosphate <-> Diphosphate + UDPglucuronate
   UTP-monosaccharide-1-phosphate uridylyltransferase (EC 2.7.7.64): Pisum sativum USP (Q5W915)
   glucuronate-1-phosphate uridylyltransferase (EC 2.7.7.44): Hordeum vulgare
104. UTP + 1-Phospho-alpha-D-glucuronate <-> Diphosphate + UDPglucuronate
105. dTDP-4-oxo-6-deoxy-D-allose <-> dTDP-6-deoxy-D-allose
106. ATP + D-Glycero-D-manno-heptose 1-phosphate <-> Diphosphate + ADP-D-glycero-D-manno-heptose
107. 2 NAD+ + H2O + GDPmannose <-> 2 NADH + 2 H+ + GDP-D-mannuronate
108. GDPmannose <-> H2O + GDP-4-dehydro-D-rhamnose
   GDP-mannose 4,6-dehydratase (EC 4.2.1.47): Escherichia coli gmd (P0AC88)
109. GDPmannose <-> GDP-L-galactose
110. GDP-D-mannose <-> H2O + n+1 GDP-4-dehydro-D-rhamnose
111. 2 NAD+ + H2O + GDP-D-mannose <-> 2 NADH + 2 H+ + GDP-D-mannuronate
112. GDP-D-mannose <-> GDP-L-galactose
   GDP-mannose 3,5-epimerase (EC 5.1.3.18): Arabidopsis thaliana At5g28840 (Q93VR3); Oryza sativa GME-1 (A3C4S4)
   activators (+): NAD+
   inhibitors (-): GDP-L-fucose
113. Diphosphate + UDP-D-galacturonate <-> UTP + D-Galacturonate 1-phosphate
114. UDP-D-glucose <-> UDP-D-galactose
   UDP-glucose 4-epimerase (EC 5.1.3.2): Escherichia coli galE (P09147), galT (P09148); Homo sapiens GALE (Q14376); Hordeum vulgare UGE1 (Q58IJ6); Pinus sylvestris; Populus canadensis
   inhibitors (-): UDP; UMP
   cofactors: NAD+
115. UDP-D-glucose <-> H2O + UDP-4-dehydro-6-deoxy-D-glucose
116. NAD+ + UDP-D-glucose <-> NADH + H+ + UDP-3-ketoglucose
117. 2 NAD+ + H2O + UDP-D-glucose <-> 2 NADH + H+ + UDPglucuronate
   UDP-glucose 6-dehydrogenase (EC 1.1.1.22): Saccharum hybrid
   inhibitors (-): UDPxylose
118. 2 NAD+ + H2O + UDPglucose <-> 2 NADH + H+ + UDPglucuronate
   UDP-glucose 6-dehydrogenase (EC 1.1.1.22): Arabidopsis thaliana UGD4 (Q9FM01), UGD3 (Q9LF33), UGD2 (Q9LIA8); Escherichia coli ugd (P76373); Homo sapiens UGDH (O60701); Lilium longiflorum; Phaseolus vulgaris; Streptococcus pyogenes hasB (P0C0F4); Zea mays
   inhibitors (-): UDPgalacturonate; UDPxylose
119. UDPglucose <-> UDPgalactose
   UDP-glucose 4-epimerase (EC 5.1.3.2): Arabidopsis thaliana UGE1 (Q42605), UGE3 (Q8LDN8), UGE4 (Q9C7W7), UGE5 (Q9SN58), UGE2 (Q9T0A7); Bos taurus; Escherichia coli galE (P09147); Homo sapiens GALE (Q14376); Streptococcus thermophilus galE (P21977)
   inhibitors (-): 6-Bromo-2-hydroxy-1-naphthalenecarboxaldehyde-O-uridine-oxime; UDP-6-deoxygalactose
   cofactors: NAD+
120. UDPglucose <-> H2O + UDP-4-dehydro-6-deoxy-D-glucose
121. NAD+ + UDPglucose <-> NADH + H+ + UDP-3-ketoglucose
122. UDPglucuronate <-> CO2 + UDP-D-xylose
   UDP-glucuronate decarboxylase (EC 4.1.1.35): Arabidopsis thaliana UXS1 (Q8VZC0), UXS3 (Q9FIE8); Cryptococcus neoformans UXS1 (Q96V00); Oryza sativa Os01g0315800 (Q75PK7), UXS-3 (Q8W3J0); Triticum aestivum
   carboxy-lyases (EC 4.1.1): Lemna minor
   inhibitors (-): NADP+; TDP; UDP; UTP; dTTP
   cofactors: NAD+
123. UDPglucuronate <-> UDP-D-galacturonate
   UDP-glucuronate 4-epimerase (EC 5.1.3.6): Anabaena flos-aquae; Arabidopsis thaliana GAE4 (O22141), GAE1 (Q9M0B6)
   inhibitors (-): AMP; NAD+; NADP+; UDPglucose; UDPxylose; UMP
124. UDPglucuronate <-> CO2 + UDPapiose
   carboxy-lyases (EC 4.1.1): Lemna minor
125. NAD+ + UDPglucuronate <-> NADH + H+ + CO2 + UDP-beta-L-threo-pentapyranos-4-ulose
   UDP-glucuronic acid dehydrogenase (UDP-4-keto-hexauronic acid decarboxylating) (EC 1.1.1.305): Escherichia coli arnA (P77398)
126. UDPglucuronate <-> CO2 + UDPxylose
127. ADP-D-glycero-D-manno-heptose <-> ADP-L-glycero-D-manno-heptose
   ADP-glyceromanno-heptose 6-epimerase (EC 5.1.3.20): Escherichia coli hldD (P67910)
   cofactors: NAD+; NADP+
128. UDP-3-ketoglucose <-> UDP-kanosamine

Pathway: Biosynthesis of nucleotide sugars (SABIO-RK).